Curated chemical-gene interactions, Comparative Toxicogenomics Database (part 3 of 5)
Organism: Ovis aries

- [[Biotin co-treated with Pantothenic Acid co-treated with INS protein co-treated with Dexamethasone co-treated with the compound co-treated with Rosiglitazone] results in increased susceptibility to bisphenol A] which results in decreased expression of IGF2R mRNA (PMID 35504463)
- [[Biotin co-treated with Pantothenic Acid co-treated with INS protein co-treated with Dexamethasone co-treated with the compound co-treated with Rosiglitazone] results in increased susceptibility to bisphenol A] which results in decreased expression of IGFBP6 mRNA (PMID 35504463)
- [[Biotin co-treated with Pantothenic Acid co-treated with INS protein co-treated with Dexamethasone co-treated with the compound co-treated with Rosiglitazone] results in increased susceptibility to bisphenol A] which results in decreased expression of IGSF10 mRNA (PMID 35504463)
- [[Biotin co-treated with Pantothenic Acid co-treated with INS protein co-treated with Dexamethasone co-treated with the compound co-treated with Rosiglitazone] results in increased susceptibility to bisphenol A] which results in decreased expression of IGSF9B mRNA (PMID 35504463)
- [[Biotin co-treated with Pantothenic Acid co-treated with INS protein co-treated with Dexamethasone co-treated with the compound co-treated with Rosiglitazone] results in increased susceptibility to bisphenol A] which results in decreased expression of IL6 mRNA (PMID 35504463)
- [Biotin co-treated with Pantothenic Acid co-treated with INS protein co-treated with Dexamethasone co-treated with the compound co-treated with Rosiglitazone] results in increased susceptibility to bisphenol A (PMID 35504463)
- [[Biotin co-treated with Pantothenic Acid co-treated with INS protein co-treated with Dexamethasone co-treated with the compound co-treated with Rosiglitazone] results in increased susceptibility to bisphenol A] which results in decreased expression of IQGAP2 mRNA (PMID 35504463)
- [[Biotin co-treated with Pantothenic Acid co-treated with INS protein co-treated with Dexamethasone co-treated with the compound co-treated with Rosiglitazone] results in increased susceptibility to bisphenol A] which results in decreased expression of ITGA11 mRNA (PMID 35504463)
- [[Biotin co-treated with Pantothenic Acid co-treated with INS protein co-treated with Dexamethasone co-treated with the compound co-treated with Rosiglitazone] results in increased susceptibility to bisphenol A] which results in decreased expression of ITGA1 mRNA (PMID 35504463)
- [[Biotin co-treated with Pantothenic Acid co-treated with INS protein co-treated with Dexamethasone co-treated with the compound co-treated with Rosiglitazone] results in increased susceptibility to bisphenol A] which results in decreased expression of ITGA2 mRNA (PMID 35504463)
- [[Biotin co-treated with Pantothenic Acid co-treated with INS protein co-treated with Dexamethasone co-treated with the compound co-treated with Rosiglitazone] results in increased susceptibility to bisphenol A] which results in decreased expression of ITGA7 mRNA (PMID 35504463)
- [[Biotin co-treated with Pantothenic Acid co-treated with INS protein co-treated with Dexamethasone co-treated with the compound co-treated with Rosiglitazone] results in increased susceptibility to bisphenol A] which results in decreased expression of ITGA8 mRNA (PMID 35504463)
- [[Biotin co-treated with Pantothenic Acid co-treated with INS protein co-treated with Dexamethasone co-treated with the compound co-treated with Rosiglitazone] results in increased susceptibility to bisphenol A] which results in decreased expression of ITGA9 mRNA (PMID 35504463)
- [[Biotin co-treated with Pantothenic Acid co-treated with INS protein co-treated with Dexamethasone co-treated with the compound co-treated with Rosiglitazone] results in increased susceptibility to bisphenol A] which results in decreased expression of ITGB8 mRNA (PMID 35504463)
- [[Biotin co-treated with Pantothenic Acid co-treated with INS protein co-treated with Dexamethasone co-treated with the compound co-treated with Rosiglitazone] results in increased susceptibility to bisphenol A] which results in decreased expression of JADE1 mRNA (PMID 35504463)
- [[Biotin co-treated with Pantothenic Acid co-treated with INS protein co-treated with Dexamethasone co-treated with the compound co-treated with Rosiglitazone] results in increased susceptibility to bisphenol A] which results in decreased expression of JAG1 mRNA (PMID 35504463)
- [[Biotin co-treated with Pantothenic Acid co-treated with INS protein co-treated with Dexamethasone co-treated with the compound co-treated with Rosiglitazone] results in increased susceptibility to bisphenol A] which results in decreased expression of JUNB mRNA (PMID 35504463)
- [[Biotin co-treated with Pantothenic Acid co-treated with INS protein co-treated with Dexamethasone co-treated with the compound co-treated with Rosiglitazone] results in increased susceptibility to bisphenol A] which results in decreased expression of KATNAL1 mRNA (PMID 35504463)
- [[Biotin co-treated with Pantothenic Acid co-treated with INS protein co-treated with Dexamethasone co-treated with the compound co-treated with Rosiglitazone] results in increased susceptibility to bisphenol A] which results in decreased expression of KCP mRNA (PMID 35504463)
- [[Biotin co-treated with Pantothenic Acid co-treated with INS protein co-treated with Dexamethasone co-treated with the compound co-treated with Rosiglitazone] results in increased susceptibility to bisphenol A] which results in decreased expression of KIAA1958 mRNA (PMID 35504463)
- [[Biotin co-treated with Pantothenic Acid co-treated with INS protein co-treated with Dexamethasone co-treated with the compound co-treated with Rosiglitazone] results in increased susceptibility to bisphenol A] which results in decreased expression of KIF21B mRNA (PMID 35504463)
- [[Biotin co-treated with Pantothenic Acid co-treated with INS protein co-treated with Dexamethasone co-treated with the compound co-treated with Rosiglitazone] results in increased susceptibility to bisphenol A] which results in decreased expression of KIF3A mRNA (PMID 35504463)
- [[Biotin co-treated with Pantothenic Acid co-treated with INS protein co-treated with Dexamethasone co-treated with the compound co-treated with Rosiglitazone] results in increased susceptibility to bisphenol A] which results in decreased expression of KLF12 mRNA (PMID 35504463)
- [[Biotin co-treated with Pantothenic Acid co-treated with INS protein co-treated with Dexamethasone co-treated with the compound co-treated with Rosiglitazone] results in increased susceptibility to bisphenol A] which results in decreased expression of KLHL18 mRNA (PMID 35504463)
- [[Biotin co-treated with Pantothenic Acid co-treated with INS protein co-treated with Dexamethasone co-treated with the compound co-treated with Rosiglitazone] results in increased susceptibility to bisphenol A] which results in decreased expression of KLHL42 mRNA (PMID 35504463)
- [[Biotin co-treated with Pantothenic Acid co-treated with INS protein co-treated with Dexamethasone co-treated with the compound co-treated with Rosiglitazone] results in increased susceptibility to bisphenol A] which results in decreased expression of KMT2A mRNA (PMID 35504463)
- [[Biotin co-treated with Pantothenic Acid co-treated with INS protein co-treated with Dexamethasone co-treated with the compound co-treated with Rosiglitazone] results in increased susceptibility to bisphenol A] which results in decreased expression of KMT2D mRNA (PMID 35504463)
- [[Biotin co-treated with Pantothenic Acid co-treated with INS protein co-treated with Dexamethasone co-treated with the compound co-treated with Rosiglitazone] results in increased susceptibility to bisphenol A] which results in decreased expression of L1CAM mRNA (PMID 35504463)
- [[Biotin co-treated with Pantothenic Acid co-treated with INS protein co-treated with Dexamethasone co-treated with the compound co-treated with Rosiglitazone] results in increased susceptibility to bisphenol A] which results in decreased expression of LAMA5 mRNA (PMID 35504463)
- [[Biotin co-treated with Pantothenic Acid co-treated with INS protein co-treated with Dexamethasone co-treated with the compound co-treated with Rosiglitazone] results in increased susceptibility to bisphenol A] which results in decreased expression of LAMB3 mRNA (PMID 35504463)
- [[Biotin co-treated with Pantothenic Acid co-treated with INS protein co-treated with Dexamethasone co-treated with the compound co-treated with Rosiglitazone] results in increased susceptibility to bisphenol A] which results in decreased expression of LAYN mRNA (PMID 35504463)
- [[Biotin co-treated with Pantothenic Acid co-treated with INS protein co-treated with Dexamethasone co-treated with the compound co-treated with Rosiglitazone] results in increased susceptibility to bisphenol A] which results in decreased expression of LBH mRNA (PMID 35504463)
- [[Biotin co-treated with Pantothenic Acid co-treated with INS protein co-treated with Dexamethasone co-treated with the compound co-treated with Rosiglitazone] results in increased susceptibility to bisphenol A] which results in decreased expression of LCOR mRNA (PMID 35504463)
- [[Biotin co-treated with Pantothenic Acid co-treated with INS protein co-treated with Dexamethasone co-treated with the compound co-treated with Rosiglitazone] results in increased susceptibility to bisphenol A] which results in decreased expression of LCP1 mRNA (PMID 35504463)
- [[Biotin co-treated with Pantothenic Acid co-treated with INS protein co-treated with Dexamethasone co-treated with the compound co-treated with Rosiglitazone] results in increased susceptibility to bisphenol A] which results in decreased expression of LCTL mRNA (PMID 35504463)
- [[Biotin co-treated with Pantothenic Acid co-treated with INS protein co-treated with Dexamethasone co-treated with the compound co-treated with Rosiglitazone] results in increased susceptibility to bisphenol A] which results in decreased expression of LIF mRNA (PMID 35504463)
- [[Biotin co-treated with Pantothenic Acid co-treated with INS protein co-treated with Dexamethasone co-treated with the compound co-treated with Rosiglitazone] results in increased susceptibility to bisphenol A] which results in decreased expression of LIMCH1 mRNA (PMID 35504463)
- [[Biotin co-treated with Pantothenic Acid co-treated with INS protein co-treated with Dexamethasone co-treated with the compound co-treated with Rosiglitazone] results in increased susceptibility to bisphenol A] which results in decreased expression of LMBRD2 mRNA (PMID 35504463)
- [[Biotin co-treated with Pantothenic Acid co-treated with INS protein co-treated with Dexamethasone co-treated with the compound co-treated with Rosiglitazone] results in increased susceptibility to bisphenol A] which results in decreased expression of LMCD1 mRNA (PMID 35504463)
- [[Biotin co-treated with Pantothenic Acid co-treated with INS protein co-treated with Dexamethasone co-treated with the compound co-treated with Rosiglitazone] results in increased susceptibility to bisphenol A] which results in decreased expression of LMLN mRNA (PMID 35504463)
- [[Biotin co-treated with Pantothenic Acid co-treated with INS protein co-treated with Dexamethasone co-treated with the compound co-treated with Rosiglitazone] results in increased susceptibility to bisphenol A] which results in decreased expression of LNPEP mRNA (PMID 35504463)
- [[Biotin co-treated with Pantothenic Acid co-treated with INS protein co-treated with Dexamethasone co-treated with the compound co-treated with Rosiglitazone] results in increased susceptibility to bisphenol A] which results in decreased expression of LPP mRNA (PMID 35504463)
- [[Biotin co-treated with Pantothenic Acid co-treated with INS protein co-treated with Dexamethasone co-treated with the compound co-treated with Rosiglitazone] results in increased susceptibility to bisphenol A] which results in decreased expression of LRIG2 mRNA (PMID 35504463)
- [[Biotin co-treated with Pantothenic Acid co-treated with INS protein co-treated with Dexamethasone co-treated with the compound co-treated with Rosiglitazone] results in increased susceptibility to bisphenol A] which results in decreased expression of LRRC1 mRNA (PMID 35504463)
- [[Biotin co-treated with Pantothenic Acid co-treated with INS protein co-treated with Dexamethasone co-treated with the compound co-treated with Rosiglitazone] results in increased susceptibility to bisphenol A] which results in decreased expression of LRRC4 mRNA (PMID 35504463)
- [[Biotin co-treated with Pantothenic Acid co-treated with INS protein co-treated with Dexamethasone co-treated with the compound co-treated with Rosiglitazone] results in increased susceptibility to bisphenol A] which results in decreased expression of LTBP4 mRNA (PMID 35504463)
- [[Biotin co-treated with Pantothenic Acid co-treated with INS protein co-treated with Dexamethasone co-treated with the compound co-treated with Rosiglitazone] results in increased susceptibility to bisphenol A] which results in decreased expression of LYN mRNA (PMID 35504463)
- [[Biotin co-treated with Pantothenic Acid co-treated with INS protein co-treated with Dexamethasone co-treated with the compound co-treated with Rosiglitazone] results in increased susceptibility to bisphenol A] which results in decreased expression of MAGI1 mRNA (PMID 35504463)
- [[Biotin co-treated with Pantothenic Acid co-treated with INS protein co-treated with Dexamethasone co-treated with the compound co-treated with Rosiglitazone] results in increased susceptibility to bisphenol A] which results in decreased expression of MAOB mRNA (PMID 35504463)
- [[Biotin co-treated with Pantothenic Acid co-treated with INS protein co-treated with Dexamethasone co-treated with the compound co-treated with Rosiglitazone] results in increased susceptibility to bisphenol A] which results in decreased expression of MAP1B mRNA (PMID 35504463)
- [[Biotin co-treated with Pantothenic Acid co-treated with INS protein co-treated with Dexamethasone co-treated with the compound co-treated with Rosiglitazone] results in increased susceptibility to bisphenol A] which results in decreased expression of MAP3K1 mRNA (PMID 35504463)
- [[Biotin co-treated with Pantothenic Acid co-treated with INS protein co-treated with Dexamethasone co-treated with the compound co-treated with Rosiglitazone] results in increased susceptibility to bisphenol A] which results in decreased expression of MAST4 mRNA (PMID 35504463)
- [[Biotin co-treated with Pantothenic Acid co-treated with INS protein co-treated with Dexamethasone co-treated with the compound co-treated with Rosiglitazone] results in increased susceptibility to bisphenol A] which results in decreased expression of MATN2 mRNA (PMID 35504463)
- [[Biotin co-treated with Pantothenic Acid co-treated with INS protein co-treated with Dexamethasone co-treated with the compound co-treated with Rosiglitazone] results in increased susceptibility to bisphenol A] which results in decreased expression of MEF2C mRNA (PMID 35504463)
- [[Biotin co-treated with Pantothenic Acid co-treated with INS protein co-treated with Dexamethasone co-treated with the compound co-treated with Rosiglitazone] results in increased susceptibility to bisphenol A] which results in decreased expression of MEGF10 mRNA (PMID 35504463)
- [[Biotin co-treated with Pantothenic Acid co-treated with INS protein co-treated with Dexamethasone co-treated with the compound co-treated with Rosiglitazone] results in increased susceptibility to bisphenol A] which results in decreased expression of MERTK mRNA (PMID 35504463)
- [[Biotin co-treated with Pantothenic Acid co-treated with INS protein co-treated with Dexamethasone co-treated with the compound co-treated with Rosiglitazone] results in increased susceptibility to bisphenol A] which results in decreased expression of METRNL mRNA (PMID 35504463)
- [[Biotin co-treated with Pantothenic Acid co-treated with INS protein co-treated with Dexamethasone co-treated with the compound co-treated with Rosiglitazone] results in increased susceptibility to bisphenol A] which results in decreased expression of MICAL1 mRNA (PMID 35504463)
- [[Biotin co-treated with Pantothenic Acid co-treated with INS protein co-treated with Dexamethasone co-treated with the compound co-treated with Rosiglitazone] results in increased susceptibility to bisphenol A] which results in decreased expression of MID1 mRNA (PMID 35504463)
- [[Biotin co-treated with Pantothenic Acid co-treated with INS protein co-treated with Dexamethasone co-treated with the compound co-treated with Rosiglitazone] results in increased susceptibility to bisphenol A] which results in decreased expression of MID2 mRNA (PMID 35504463)
- [[Biotin co-treated with Pantothenic Acid co-treated with INS protein co-treated with Dexamethasone co-treated with the compound co-treated with Rosiglitazone] results in increased susceptibility to bisphenol A] which results in decreased expression of MME mRNA (PMID 35504463)
- [[Biotin co-treated with Pantothenic Acid co-treated with INS protein co-treated with Dexamethasone co-treated with the compound co-treated with Rosiglitazone] results in increased susceptibility to bisphenol A] which results in decreased expression of MMP13 mRNA (PMID 35504463)
- [[Biotin co-treated with Pantothenic Acid co-treated with INS protein co-treated with Dexamethasone co-treated with the compound co-treated with Rosiglitazone] results in increased susceptibility to bisphenol A] which results in decreased expression of MTCL2 mRNA (PMID 35504463)
- [[Biotin co-treated with Pantothenic Acid co-treated with INS protein co-treated with Dexamethasone co-treated with the compound co-treated with Rosiglitazone] results in increased susceptibility to bisphenol A] which results in decreased expression of MXRA5 mRNA (PMID 35504463)
- [[Biotin co-treated with Pantothenic Acid co-treated with INS protein co-treated with Dexamethasone co-treated with the compound co-treated with Rosiglitazone] results in increased susceptibility to bisphenol A] which results in decreased expression of MYEF2 mRNA (PMID 35504463)
- [[Biotin co-treated with Pantothenic Acid co-treated with INS protein co-treated with Dexamethasone co-treated with the compound co-treated with Rosiglitazone] results in increased susceptibility to bisphenol A] which results in decreased expression of MYO6 mRNA (PMID 35504463)
- [[Biotin co-treated with Pantothenic Acid co-treated with INS protein co-treated with Dexamethasone co-treated with the compound co-treated with Rosiglitazone] results in increased susceptibility to bisphenol A] which results in decreased expression of MYO9A mRNA (PMID 35504463)
- [[Biotin co-treated with Pantothenic Acid co-treated with INS protein co-treated with Dexamethasone co-treated with the compound co-treated with Rosiglitazone] results in increased susceptibility to bisphenol A] which results in decreased expression of N4BP1 mRNA (PMID 35504463)
- [[Biotin co-treated with Pantothenic Acid co-treated with INS protein co-treated with Dexamethasone co-treated with the compound co-treated with Rosiglitazone] results in increased susceptibility to bisphenol A] which results in decreased expression of NAALADL2 mRNA (PMID 35504463)
- [[Biotin co-treated with Pantothenic Acid co-treated with INS protein co-treated with Dexamethasone co-treated with the compound co-treated with Rosiglitazone] results in increased susceptibility to bisphenol A] which results in decreased expression of NBEAL1 mRNA (PMID 35504463)
- [[Biotin co-treated with Pantothenic Acid co-treated with INS protein co-treated with Dexamethasone co-treated with the compound co-treated with Rosiglitazone] results in increased susceptibility to bisphenol A] which results in decreased expression of NCAM1 mRNA (PMID 35504463)
- [[Biotin co-treated with Pantothenic Acid co-treated with INS protein co-treated with Dexamethasone co-treated with the compound co-treated with Rosiglitazone] results in increased susceptibility to bisphenol A] which results in decreased expression of NCKAP5 mRNA (PMID 35504463)
- [[Biotin co-treated with Pantothenic Acid co-treated with INS protein co-treated with Dexamethasone co-treated with the compound co-treated with Rosiglitazone] results in increased susceptibility to bisphenol A] which results in decreased expression of NEB mRNA (PMID 35504463)
- [[Biotin co-treated with Pantothenic Acid co-treated with INS protein co-treated with Dexamethasone co-treated with the compound co-treated with Rosiglitazone] results in increased susceptibility to bisphenol A] which results in decreased expression of NEDD4L mRNA (PMID 35504463)
- [[Biotin co-treated with Pantothenic Acid co-treated with INS protein co-treated with Dexamethasone co-treated with the compound co-treated with Rosiglitazone] results in increased susceptibility to bisphenol A] which results in decreased expression of NELL2 mRNA (PMID 35504463)
- [[Biotin co-treated with Pantothenic Acid co-treated with INS protein co-treated with Dexamethasone co-treated with the compound co-treated with Rosiglitazone] results in increased susceptibility to bisphenol A] which results in decreased expression of NES mRNA (PMID 35504463)
- [[Biotin co-treated with Pantothenic Acid co-treated with INS protein co-treated with Dexamethasone co-treated with the compound co-treated with Rosiglitazone] results in increased susceptibility to bisphenol A] which results in decreased expression of NEXMIF mRNA (PMID 35504463)
- [[Biotin co-treated with Pantothenic Acid co-treated with INS protein co-treated with Dexamethasone co-treated with the compound co-treated with Rosiglitazone] results in increased susceptibility to bisphenol A] which results in decreased expression of NFAT5 mRNA (PMID 35504463)
- [[Biotin co-treated with Pantothenic Acid co-treated with INS protein co-treated with Dexamethasone co-treated with the compound co-treated with Rosiglitazone] results in increased susceptibility to bisphenol A] which results in decreased expression of NHLRC2 mRNA (PMID 35504463)
- [[Biotin co-treated with Pantothenic Acid co-treated with INS protein co-treated with Dexamethasone co-treated with the compound co-treated with Rosiglitazone] results in increased susceptibility to bisphenol A] which results in decreased expression of NHSL2 mRNA (PMID 35504463)
- [[Biotin co-treated with Pantothenic Acid co-treated with INS protein co-treated with Dexamethasone co-treated with the compound co-treated with Rosiglitazone] results in increased susceptibility to bisphenol A] which results in decreased expression of NHSL3 mRNA (PMID 35504463)
- [[Biotin co-treated with Pantothenic Acid co-treated with INS protein co-treated with Dexamethasone co-treated with the compound co-treated with Rosiglitazone] results in increased susceptibility to bisphenol A] which results in decreased expression of NHS mRNA (PMID 35504463)
- [[Biotin co-treated with Pantothenic Acid co-treated with INS protein co-treated with Dexamethasone co-treated with the compound co-treated with Rosiglitazone] results in increased susceptibility to bisphenol A] which results in decreased expression of NOL4L mRNA (PMID 35504463)
- [[Biotin co-treated with Pantothenic Acid co-treated with INS protein co-treated with Dexamethasone co-treated with the compound co-treated with Rosiglitazone] results in increased susceptibility to bisphenol A] which results in decreased expression of NOTCH3 mRNA (PMID 35504463)
- [[Biotin co-treated with Pantothenic Acid co-treated with INS protein co-treated with Dexamethasone co-treated with the compound co-treated with Rosiglitazone] results in increased susceptibility to bisphenol A] which results in decreased expression of NR4A1 mRNA (PMID 35504463)
- [[Biotin co-treated with Pantothenic Acid co-treated with INS protein co-treated with Dexamethasone co-treated with the compound co-treated with Rosiglitazone] results in increased susceptibility to bisphenol A] which results in decreased expression of NSD3 mRNA (PMID 35504463)
- [[Biotin co-treated with Pantothenic Acid co-treated with INS protein co-treated with Dexamethasone co-treated with the compound co-treated with Rosiglitazone] results in increased susceptibility to bisphenol A] which results in decreased expression of NSG1 mRNA (PMID 35504463)
- [[Biotin co-treated with Pantothenic Acid co-treated with INS protein co-treated with Dexamethasone co-treated with the compound co-treated with Rosiglitazone] results in increased susceptibility to bisphenol A] which results in decreased expression of NTN4 mRNA (PMID 35504463)
- [[Biotin co-treated with Pantothenic Acid co-treated with INS protein co-treated with Dexamethasone co-treated with the compound co-treated with Rosiglitazone] results in increased susceptibility to bisphenol A] which results in decreased expression of NTRK2 mRNA (PMID 35504463)
- [[Biotin co-treated with Pantothenic Acid co-treated with INS protein co-treated with Dexamethasone co-treated with the compound co-treated with Rosiglitazone] results in increased susceptibility to bisphenol A] which results in decreased expression of OCA2 mRNA (PMID 35504463)
- [[Biotin co-treated with Pantothenic Acid co-treated with INS protein co-treated with Dexamethasone co-treated with the compound co-treated with Rosiglitazone] results in increased susceptibility to bisphenol A] which results in decreased expression of PAK3 mRNA (PMID 35504463)
- [[Biotin co-treated with Pantothenic Acid co-treated with INS protein co-treated with Dexamethasone co-treated with the compound co-treated with Rosiglitazone] results in increased susceptibility to bisphenol A] which results in decreased expression of PAMR1 mRNA (PMID 35504463)
- [[Biotin co-treated with Pantothenic Acid co-treated with INS protein co-treated with Dexamethasone co-treated with the compound co-treated with Rosiglitazone] results in increased susceptibility to bisphenol A] which results in decreased expression of PAPPA mRNA (PMID 35504463)
- [[Biotin co-treated with Pantothenic Acid co-treated with INS protein co-treated with Dexamethasone co-treated with the compound co-treated with Rosiglitazone] results in increased susceptibility to bisphenol A] which results in decreased expression of PAPSS2 mRNA (PMID 35504463)
- [[Biotin co-treated with Pantothenic Acid co-treated with INS protein co-treated with Dexamethasone co-treated with the compound co-treated with Rosiglitazone] results in increased susceptibility to bisphenol A] which results in decreased expression of PARM1 mRNA (PMID 35504463)
- [[Biotin co-treated with Pantothenic Acid co-treated with INS protein co-treated with Dexamethasone co-treated with the compound co-treated with Rosiglitazone] results in increased susceptibility to bisphenol A] which results in decreased expression of PAX8 mRNA (PMID 35504463)
- [[Biotin co-treated with Pantothenic Acid co-treated with INS protein co-treated with Dexamethasone co-treated with the compound co-treated with Rosiglitazone] results in increased susceptibility to bisphenol A] which results in decreased expression of PCDH10 mRNA (PMID 35504463)
- [[Biotin co-treated with Pantothenic Acid co-treated with INS protein co-treated with Dexamethasone co-treated with the compound co-treated with Rosiglitazone] results in increased susceptibility to bisphenol A] which results in decreased expression of PCLO mRNA (PMID 35504463)
- [[Biotin co-treated with Pantothenic Acid co-treated with INS protein co-treated with Dexamethasone co-treated with the compound co-treated with Rosiglitazone] results in increased susceptibility to bisphenol A] which results in decreased expression of PC mRNA (PMID 35504463)
- [[Biotin co-treated with Pantothenic Acid co-treated with INS protein co-treated with Dexamethasone co-treated with the compound co-treated with Rosiglitazone] results in increased susceptibility to bisphenol A] which results in decreased expression of PCNX1 mRNA (PMID 35504463)
- [[Biotin co-treated with Pantothenic Acid co-treated with INS protein co-treated with Dexamethasone co-treated with the compound co-treated with Rosiglitazone] results in increased susceptibility to bisphenol A] which results in decreased expression of PDE3A mRNA (PMID 35504463)
- [[Biotin co-treated with Pantothenic Acid co-treated with INS protein co-treated with Dexamethasone co-treated with the compound co-treated with Rosiglitazone] results in increased susceptibility to bisphenol A] which results in decreased expression of PDZK1 mRNA (PMID 35504463)
- [[Biotin co-treated with Pantothenic Acid co-treated with INS protein co-treated with Dexamethasone co-treated with the compound co-treated with Rosiglitazone] results in increased susceptibility to bisphenol A] which results in decreased expression of PFKL mRNA (PMID 35504463)
- [[Biotin co-treated with Pantothenic Acid co-treated with INS protein co-treated with Dexamethasone co-treated with the compound co-treated with Rosiglitazone] results in increased susceptibility to bisphenol A] which results in decreased expression of PGAM2 mRNA (PMID 35504463)
- [[Biotin co-treated with Pantothenic Acid co-treated with INS protein co-treated with Dexamethasone co-treated with the compound co-treated with Rosiglitazone] results in increased susceptibility to bisphenol A] which results in decreased expression of PGM2L1 mRNA (PMID 35504463)
- [[Biotin co-treated with Pantothenic Acid co-treated with INS protein co-treated with Dexamethasone co-treated with the compound co-treated with Rosiglitazone] results in increased susceptibility to bisphenol A] which results in decreased expression of PHC3 mRNA (PMID 35504463)

Compound: 1-Methyl-3-isobutylxanthine (MeSH D015056)
